Mechanisms of ADSCs differentiation into SMC and EC
Adipose-derived stem cells contribute to cardiovascular remodeling. Hui Ni, et al. Aging (Albany NY). 2019 Dec 15;11(23):11756-11769. PMC6932876, F1

Mechanisms of ADSCs differentiation into SMC and EC. TGF-β pathway plays a central role in the differentiation of ADSCs into SMC. ADSCs secrete TGF-β through MEK/ERK-dependent mechanism when treated with SPC. Meanwhile, SPC activates the Rho/ROCK system and subsequently promotes the binding of MRTF and SRF. MRTF, SRF, Smad2/3 and Myocardin jointly initiate the expression of smooth muscle related genes. Med23 represses SMC differentiation via promoting ELK1-SRF to combine with the promoter. PI3K pathway involves in EC differentiation of ADSCs. EC: endothelial cell, SMC: smooth muscle cell, ROCK: Rho-associated protein kinase, SRF: serum response factor, MRTF: myocardin related transcription factor, ELK1: ETS Like-1 protein.

Automatic matches of the figure's words to Homo sapiens gene names (unchecked): RHOA, SMAD2, SMAD3, MED23, ELK1, SRF
